MNXR170809: reaction in the MetaNetX namespace

Reaction: acetate (MNXM26) + (R)-1-phenylethylamine (MNXM30451) = (R)-N-acetyl-1-phenylethylamine (MNXM746347) + H2O (WATER)
Mass and charge balanced.
Compounds:
- acetate (MNXM26; chebi:30089), C2H3O2, charge -1, SMILES CC(=O)[O-]
- (R)-1-phenylethylamine (MNXM30451; chebi:141112), C8H12N, charge 1, SMILES C[C@@H]([NH3+])C1=CC=CC=C1
- (R)-N-acetyl-1-phenylethylamine (MNXM746347; chebi:141111), C10H13NO, charge 0, SMILES CC(=O)N[C@H](C)C1=CC=CC=C1
- H2O (WATER; mnx:WATER), H2O, charge 0, SMILES [H]O[H]

The same reaction in each source database:
- Rhea 56876: (R)-N-acetyl-1-phenylethylamine + H2O = (R)-1-phenylethylamine + acetate
